Causal activity model. Organism: Schizosaccharomyces pombe.

1. ubiquitin protein ligase activity, enabled by mot2 [GO_REF:0000117, PMID 28841135]
   input: cytosolic large ribosomal subunit; cytosolic small ribosomal subunit
   occurs in: cytosol [PMID 16823372]
   part of: nuclear-transcribed mRNA poly(A) tail shortening [PMID 26804377, PMID 30601114]
   is constitutively upstream of step 6 (not1 protein complex scaffold activity) [GO_REF:0000117, PMID 28841135]

2. poly(A) binding, enabled by pabp [GO_REF:0000033, PMID 29932902]
   occurs in: cytosol [GO_REF:0000033, PMID 16823372]
   part of: nuclear-transcribed mRNA poly(A) tail shortening [PMID 29932902]
   indirectly negatively regulates (-) step 6 (not1 protein complex scaffold activity) [GO_REF:0000033, PMID 29932902]
   is constitutively upstream of step 4 (pan3 poly(A) binding) [GO_REF:0000033, PMID 29932902]; step 3 (pan302 poly(A) binding) [GO_REF:0000033, PMID 29932902]

3. poly(A) binding, enabled by pan302 (part of PAN complex) [GO_REF:0000024]
   occurs in: cytosol [GO_REF:0000111]
   part of: nuclear-transcribed mRNA poly(A) tail shortening [GO_REF:0000033]
   directly positively regulates (+) step 5 (pan2 poly(A)-specific ribonuclease activity)

4. poly(A) binding, enabled by pan3 (part of PAN complex) [GO_REF:0000024]
   occurs in: cytosol [GO_REF:0000111]
   part of: nuclear-transcribed mRNA poly(A) tail shortening [GO_REF:0000002, GO_REF:0000033]
   directly positively regulates (+) step 5 (pan2 poly(A)-specific ribonuclease activity) [GO_REF:0000033]

5. poly(A)-specific ribonuclease activity, enabled by pan2 (part of PAN complex) [GO_REF:0000033]
   occurs in: cytosol [GO_REF:0000111]
   part of: nuclear-transcribed mRNA poly(A) tail shortening [GO_REF:0000002, GO_REF:0000033]
   is constitutively upstream of step 6 (not1 protein complex scaffold activity) [GO_REF:0000033]

6. protein complex scaffold activity, enabled by not1 [PMID 26804377]
   occurs in: cytosol [PMID 16823372]
   part of: nuclear-transcribed mRNA catabolic process, deadenylation-dependent decay [GO_REF:0000033]
   is constitutively upstream of step 10 (not11 activity) [GO_REF:0000033]; step 16 (caf1 poly(A)-specific ribonuclease activity) [GO_REF:0000033]; step 9 (not2 protein binding) [GO_REF:0000033]; step 8 (rcd1 protein-macromolecule adaptor activity) [GO_REF:0000033]; step 7 (not3 protein-macromolecule adaptor activity) [GO_REF:0000033]

7. protein-macromolecule adaptor activity, enabled by not3 (part of CCR4-NOT complex)
   occurs in: cytosol [PMID 16823372]
   part of: nuclear-transcribed mRNA poly(A) tail shortening [PMID 26804377, PMID 27851962, PMID 30601114]
   is constitutively upstream of step 12 (ccr4 poly(A)-specific ribonuclease activity); step 16 (caf1 poly(A)-specific ribonuclease activity); step 15 (puf3 RNA binding)

8. protein-macromolecule adaptor activity, enabled by rcd1 (part of CCR4-NOT complex)
   occurs in: cytosol [GO_REF:0000111]
   part of: nuclear-transcribed mRNA poly(A) tail shortening [PMID 26804377, PMID 27851962, PMID 30601114]
   is constitutively upstream of step 12 (ccr4 poly(A)-specific ribonuclease activity); step 16 (caf1 poly(A)-specific ribonuclease activity); step 15 (puf3 RNA binding)

9. protein binding, enabled by not2 [PMID 26804377]
   occurs in: cytosol [PMID 16823372]
   part of: nuclear-transcribed mRNA poly(A) tail shortening [PMID 26804377, PMID 27851962, PMID 30601114]
   is constitutively upstream of step 12 (ccr4 poly(A)-specific ribonuclease activity) [PMID 26804377]; step 16 (caf1 poly(A)-specific ribonuclease activity) [PMID 26804377]; step 15 (puf3 RNA binding) [PMID 26804377]

10. activity of not11 (part of CCR4-NOT complex) [GO_REF:0000015]
   occurs in: cytosol [PMID 16823372]
   part of: nuclear-transcribed mRNA poly(A) tail shortening [GO_REF:0000111]

11. mRNA 3'-UTR AU-rich region binding, enabled by zfs1 [PMID 18042546, PMID 22907753, PMID 30601114]
   occurs in: cytosol [PMID 16823372]
   part of: nuclear-transcribed mRNA poly(A) tail shortening [PMID 30601114]
   directly positively regulates (+) step 12 (ccr4 poly(A)-specific ribonuclease activity) [PMID 18042546, PMID 22907753, PMID 30601114]; step 16 (caf1 poly(A)-specific ribonuclease activity) [PMID 18042546, PMID 22907753, PMID 30601114]

12. poly(A)-specific ribonuclease activity, enabled by ccr4 (part of CCR4-NOT core complex) [PMID 29932902]
   occurs in: cytosol [PMID 16823372]
   part of: nuclear-transcribed mRNA poly(A) tail shortening [GO_REF:0000033, PMID 26804377, PMID 27851962, PMID 30601114]

13. protein serine/threonine kinase activity, enabled by ksg1 [PMID 41184513]
   occurs in: cytoplasm [PMID 16823372]
   part of: negative regulation of nuclear-transcribed mRNA poly(A) tail shortening [PMID 41184513]
   directly negatively regulates (-) step 15 (puf3 RNA binding) [PMID 41184513]

14. protein serine/threonine kinase activity, enabled by sck1 [PMID 24297439]
   directly negatively regulates (-) step 15 (puf3 RNA binding) [PMID 24297439]

15. RNA binding, enabled by puf3 [GO_REF:0000002]
   occurs in: P-body [PMID 32071154]
   part of: positive regulation of nuclear-transcribed mRNA poly(A) tail shortening [GO_REF:0000033, PMID 30601114]
   directly positively regulates (+) step 16 (caf1 poly(A)-specific ribonuclease activity) [GO_REF:0000002]

16. poly(A)-specific ribonuclease activity, enabled by caf1 (part of CCR4-NOT core complex) [PMID 17452359, PMID 19307292]
   occurs in: cytosol [PMID 16823372]
   part of: nuclear-transcribed mRNA poly(A) tail shortening [PMID 26804377, PMID 27851962, PMID 30601114]

Gene products: caf1, ccr4, ksg1, mot2, not1, not11, not2, not3, pabp, pan2, pan3, pan302, puf3, rcd1, sck1, zfs1

Model: nuclear-transcribed mRNA catabolic process, deadenylation-dependent decay (GO:0000288)